MNXR135547: flavan-3-ol:NADP+ oxidoreductase

Reaction: Favan-3-ol (MNXM1371177) + 2 NADP(+) (MNXM5) = 3 H(+) (MNXM1) + an anthocyanidin (MNXM733640) + 2 NADPH (MNXM738702)
Mass and charge balanced.
Compounds:
- Favan-3-ol (MNXM1371177; seedM:cpd11250), C15H12O5*2, charge 0, SMILES [*]C1=CC([C@H]2OC3=CC(O)=CC(O)=C3C[C@H]2O)=CC([*])=C1O
- NADP(+) (MNXM5; chebi:58349), C21H25N7O17P3, charge -3, SMILES NC(=O)C1=CC=C[N+]([C@@H]2O[C@H](COP(=O)([O-])OP(=O)([O-])OC[C@H]3O[C@@H](N4C=NC5=C4N=CN=C5N)[C@H](OP(=O)([O-])[O-])[C@@H]3O)[C@@H](O)[C@H]2O)=C1
- H(+) (MNXM1; mnx:PROTON), H, charge 1, SMILES [H+]
- an anthocyanidin (MNXM733640; chebi:143576), C15H7O5*2, charge -1, SMILES [*]C1=CC(C2=[O+]C3=C(C=C2[O-])C([O-])=CC(O)=C3)=CC([*])=C1O
- NADPH (MNXM738702; chebi:57783), C21H26N7O17P3, charge -4, SMILES NC(=O)C1=CN([C@@H]2O[C@H](COP(=O)([O-])OP(=O)([O-])OC[C@H]3O[C@@H](N4C=NC5=C4N=CN=C5N)[C@H](OP(=O)([O-])[O-])[C@@H]3O)[C@@H](O)[C@H]2O)C=CC1
EC numbers: 1.3.1.77 (anthocyanidin reductase [(2R,3R)-flavan-3-ol-forming])

The same reaction in each source database:
- ModelSEED rxn07249 (flavan-3-ol:NADP+ oxidoreductase; R07352): 2 NADP + Favan-3-ol = 2 NADPH + 2 H+ + Anthocyanidin
